MAB21L2 (Homo sapiens): relations recorded in Comparative Toxicogenomics Database
Pathway Commons computed the links between genes from records about chemicals. Many just mean that two genes share a chemical or a treatment in the cited papers.

MAB21L2 has its expression controlled by NOG [PMID 27188386].
MAB21L2 is affected by S-(1,2-dichlorovinyl)-L-cysteine [PMID 33725128]; acrylamide [PMID 28959563, 32763439]; all-trans-retinoic acid [PMID 21934132]; butanal [PMID 26079696]; cytarabine [PMID 21198554]; dorsomorphin [PMID 27188386]; doxorubicin [PMID 29803840]; entinostat [PMID 26272509, 27188386]; lead(0) [PMID 28903495]; mercury dibromide [PMID 26272509, 27188386]; methylmercury chloride [PMID 23179753, 26272509, 27188386, 28001369, 34089799]; p-chloromercuribenzoic acid [PMID 27188386]; panobinostat [PMID 26272509, 27188386]; phenylmercury acetate [PMID 26272509, 27188386]; tert-butyl hydroperoxide [PMID 15336504]; toluene [PMID 26717081]; trichostatin A [PMID 15901671, 24935251, 26272509, 27188386]; triclosan [PMID 30510588]; valproic acid [PMID 15901671, 23179753, 24383497, 24935251, 25979313, 26272509 and 2 more].